Models of Cdc42 activation
Growth Cone Pathfinding and Filopodial Dynamics Are Mediated Separately by Cdc42 Activation. Michael D. Kim, et al. J Neurosci. 2002 Mar 1;22(5):1794-1806. PMC6758901, F1

Models of Cdc42 activation. During its activation, Cdc42 switches from a GDP-bound inactive state to a GTP-bound active state (thin arrows). A, In the linear pathway model, the GTP-bound Cdc42 binds to downstream effectors, controlling filopodial activity and, as a direct consequence, leading to directed growth cone navigation. B, In the parallel pathways model, Cdc42 activation initiates several separate downstream events, with one being responsible for filopodial activation and the other regulating cytoskeletal and membrane dynamics during growth cone turning. Arrows do not necessarily indicate direct signaling but rather hierarchical events. C, Stereotyped motor and sensory axon pathways in the Drosophilaembryo. In each abdominal half-segment, the motoneuron axons are grouped into five nerves (ISN, SNa,SNb, SNc, andSNd). The LBD sensory neuron extends an afferent axon (LBD) via its own pathway near the segment border into the CNS. The CNS is to the left, and nine distal (dorsal) muscle cells are not shown.

Possible Drosophila melanogaster genes, matched automatically to the figure's text: Cdc42, Snb, sna
